Text mining of the figure suggests these Homo sapiens genes: KRAS, GRB2, TSC2, TP53, TSC1, UVRAG, PIK3C3, RHEB, BCL2

Caption: Regulation of autophagy. Autophagy is regulated though a complex system of stimulatory and inhibitory inputs. Initiation of autophagy is dependent on class III PI 3‐kinase (PI3KC3) activation through its accessory subunits UVRAG, Beclin 1 and Bif‐1. This is negatively regulated through Beclin 1 interaction with Bcl‐2, and through JNK. Activated JNK leads to Bcl‐2 phosphorylation and Beclin 1 release and thereby promotes autophagy (Wei et al., 2008). Additional positive/negative regulation of the class III PI 3‐kinase complex is achieved by Atg14L and Rubicon binding, respectively. An important regulatory input is mediated through activated growth factor receptors, which inhibit autophagy by activating the TORC1 complex via TSC2 inhibition. Similarly, the activated RAS‐RAF pathway exerts negative control onto TSC2 via ERK. In contrast, at high AMP/ATP ratios resulting from energy depletion, the AMP‐activated kinase (AMPK) is phosphorylated by LKB1, leading to inactivation of TORC1 via TSC2 phosphorylation and activation. AMPK can also be triggered by p53, either in a positive fashion from nuclear p53, or negatively from cytosolic p53.
Paper: Autophagy in tumour suppression and promotion. Andreas Brech, et al. Mol Oncol. 2009 Aug;3(4):366-375. PMC5527946, F1
Pathway figure: Regulation of autophagy
